(i) ERBB/HER family members and their cognate ligands (ii) Structural difference of various (I-VI) types of NRG1
Neuregulin-1 and ALS19 (ERBB4): at the crossroads of amyotrophic lateral sclerosis and cancer. Jacob J. Adashek, et al. BMC Med. 2024;22(NA). PMC10875826, F1

A (i) ERBB/HER family members and their cognate ligands (ii) Structural difference of various (I-VI) types of NRG1. Abbreviations: CD, cytoplastmic domain; CRD, Cysteine-rich domain; ECD, extracellular domain; EGF, epidermal growth factor; EGF-L; EGF-like repeat; HB-EGF, heparin-binding EGF-like growth factor; Ig, Ig-like C2-type domain; LIMK, LIM kinase; N-CoR, Nuclear receptor co-repressor; TA B2, TGF-Beta Activated Kinase 1 (MAP3K7) Binding Protein 2); TGF, transforming growth factor; TM, transmembrane; TMD, transmembrane domain; WT, wild type. B Examples of various fusions of NRG1. The structure of some representative variants of NRG1 fusions is shown. The EGF domain is preserved in all fusion proteins. C ERBB/HER family and potential downstream cascades. Figure represents possible sets for ERBB3/HER3 or ERBB4/HER4 dimerization with other ERBB/HER family members (HER1:HER4, HER1:HER3, HER2:HER4, HER4:HER4, HER3:HER4, and HER2:HER3) and their ligand(s) (e.g., NRG1, 2, 3, and 4) binding or their binding with EGF-like structure of NRG1 fusion-protein. Note that ERBB4/HER4 is also known as ALS19. NRG1 fusion-protein exerts a tumorigenic effect that requires HER2:HER3 heterodimerization-mediated activation, which can result in oncogenic signaling. The NRG1 fusion product is a transmembrane protein with an extracellular EGF-like domain that binds to ERBB3/HER3 in the cell membrane (see inside the box). NRG or NRG1-fusion-induced HER2:HER3 heterodimerization is depicted as the inset. The binding of ligands to receptors triggers dimerization and activation of the downstream signaling events responsible for tumorigenesis. Out of four family members, ERBB3/HER3 has six YXXM motifs responsible for the recruitment of p85, leading to activation of the PI3K-AKT-mTOR pathway. Other receptor dimerization also activates the RAS-RAF-MAPK pathway responsible for proliferation and survival. The NRG-HER signaling pathway also activates downstream JAK-STAT and PLCγ-PKC pathways, and both play a role in various oncogenic phenotypes. Examples of FDA-approved drugs are shown in the red color font, and examples of non-approved drugs are presented in blue font (inside the box). ERBB2/HER2 may also interact with ERBB3/HER3 and IGF1R to form heterotrimeric complex (HER2-HER3-IGF1R) [not shown in the figure] in trastuzumab-resistant breast cancer cells. D NRG1-mediated ERBB4/HER4 activation forward signaling (non-canonical). Non-canonical ERBB4/HER4 (also known as ALS19) forward signaling is shown. The ERBB4/HER4 intracellular domain is cleaved by γ-secretase (or others) (separated from the extracellular domain (ECD); the ERBB4/HER4 intracellular domain translocates to the nucleus to regulate gene expression. Also, NRG1-mediated HER4 activation (phosphorylation) promotes the association with an adaptor protein TA B2. TA B2 also recruits N-CoR and forms a signaling complex that, upon translocation to the nucleus, represses the transcription of certain genes required for the differentiation of neuronal precursor cells. E NRG1- mediated backward signaling. For NRG1-mediated backward signaling, the C-terminal fragment of NRG1 (CD: cytoplasmic domain) is cleaved from the Pro-NRG1 by the help of a protease; NRG1 CD may translocate to the nucleus to regulate gene transcription. The CD of Pro-NRG1 also interacts with LIM kinase (LIMK). LIMK (a non-receptor tyrosine kinase) has been shown to regulate cytoskeletal rearrangement/actin dynamics in many cell types including neuronal cells. In addition, ERBB4/HER4 (ALS19) or its diffusible extracellular domain can act as a ligand for pro-NRG1

Possible Homo sapiens genes, matched automatically to the figure's text: NRG1, HBEGF, TAB2, NRG2, NRG3, NRG4, EGF, TSC2, RHEB
